# Saquinavir
KEGG drug group DG00653

[Class]
  Antiviral
  DG03107  Anti-HIV agent
  DG01647  HIV protease inhibitor
  Metabolizing enzyme substrate
  DG01633  CYP3A/CYP3A4 substrate
  DG02913  CYP3A4 substrate
  Transporter substrate
  DG01665  ABCB1 substrate

[Members]
  D00429  Saquinavir (JAN/USP/INN)
  D01160  Saquinavir mesylate (USP); Saquinavir mesilate (JAN)  <US>

[Comment]
  ATC code: J05AE01
